Pathway: pyridoxal 5'-phosphate salvage
Organism: Escherichia coli O127:H6 (strain E2348/69 / EPEC)

Class: Cofactor metabolism

Sub-pathway: pyridoxal 5'-phosphate from pyridoxal
Step 1 of 1: Pyridoxine/pyridoxal/pyridoxamine kinase, gene pdxK (E2348C_2604), UniProt B7UGB9, EC 2.7.1.35
  pyridoxal + ATP = pyridoxal 5'-phosphate + ADP + H(+) [RHEA:10224]
  pyridoxine + ATP = pyridoxine 5'-phosphate + ADP + H(+) [RHEA:25108]
  pyridoxamine + ATP = pyridoxamine 5'-phosphate + ADP + H(+) [RHEA:25104]
  Cofactors: Mg(2+)
  Evidence for the pathway: by sequence model

Sub-pathway: pyridoxamine 5'-phosphate from pyridoxamine
Step 1 of 1: Pyridoxine/pyridoxal/pyridoxamine kinase, gene pdxK (E2348C_2604), UniProt B7UGB9, EC 2.7.1.35
  pyridoxal + ATP = pyridoxal 5'-phosphate + ADP + H(+) [RHEA:10224]
  pyridoxine + ATP = pyridoxine 5'-phosphate + ADP + H(+) [RHEA:25108]
  pyridoxamine + ATP = pyridoxamine 5'-phosphate + ADP + H(+) [RHEA:25104]
  Cofactors: Mg(2+)
  Function: B6-vitamer kinase involved in the salvage pathway of pyridoxal 5'-phosphate (PLP). Catalyzes the phosphorylation of pyridoxine (PN), pyridoxal (PL), and pyridoxamine (PM), forming their respective 5'-phosphorylated esters, i.e. PNP, PLP and PMP.
  Evidence for the pathway: by sequence model

Sub-pathway: pyridoxal 5'-phosphate from pyridoxamine 5'-phosphate
Step 1 of 1: Pyridoxine/pyridoxamine 5'-phosphate oxidase, gene pdxH (E2348C_1725), UniProt B7URX9, EC 1.4.3.5
  pyridoxamine 5'-phosphate + O2 + H2O = pyridoxal 5'-phosphate + H2O2 + NH4(+) [RHEA:15817]
  pyridoxine 5'-phosphate + O2 = pyridoxal 5'-phosphate + H2O2 [RHEA:15149]
  Cofactors: FMN
  Evidence for the pathway: by sequence model

Sub-pathway: pyridoxine 5'-phosphate from pyridoxine
Step 1 of 1: Pyridoxine/pyridoxal/pyridoxamine kinase, gene pdxK (E2348C_2604), UniProt B7UGB9, EC 2.7.1.35
  pyridoxal + ATP = pyridoxal 5'-phosphate + ADP + H(+) [RHEA:10224]
  pyridoxine + ATP = pyridoxine 5'-phosphate + ADP + H(+) [RHEA:25108]
  pyridoxamine + ATP = pyridoxamine 5'-phosphate + ADP + H(+) [RHEA:25104]
  Cofactors: Mg(2+)
  Evidence for the pathway: by sequence model

Sub-pathway: pyridoxal 5'-phosphate from pyridoxine 5'-phosphate
Step 1 of 1: Pyridoxine/pyridoxamine 5'-phosphate oxidase, gene pdxH (E2348C_1725), UniProt B7URX9, EC 1.4.3.5
  pyridoxamine 5'-phosphate + O2 + H2O = pyridoxal 5'-phosphate + H2O2 + NH4(+) [RHEA:15817]
  pyridoxine 5'-phosphate + O2 = pyridoxal 5'-phosphate + H2O2 [RHEA:15149]
  Cofactors: FMN
  Evidence for the pathway: by sequence model
